# AHA1

Organism: Saccharomyces cerevisiae S288C
Source: Gene Ontology annotations (SGD)

Activated targets (1):
- HSP82 (S000006161), Hsp90 family chaperone HSP82: target of ATPase activator activity, direct assay, PMID 12504007

Regulator gene: S000002622, Aha1p
